ASF1B (ASF1 anti-silencing function 1 homolog B (S. cerevisiae))
Signalling relations curated in SPIKE. Organism: Homo sapiens.

Upstream: CAF-1 activates (+) ASF1B by physical interaction [Mello 2002, PMID 11897662]
Downstream: ASF1B activates (+) CAF-1 by physical interaction, acting on CHAF1B [Mello 2002, PMID 11897662]
Downstream: ASF1B activates (+) H3 by physical interaction, acting on H3C7 [Tyler 2002, PMID 11985607]
Downstream: ASF1B activates (+) H4 by physical interaction, acting on H4C15 [Tyler 2002, PMID 11985607]
Interacts with: RPS3A (Y2H) [PMID 17145710, 17353931]; H3-H4 (IP) [PMID 20300089]; RPL31 (IP) [PMID 17353931]; MRPS7 (Y2H) [PMID 17145710, 17353931]; TLK2 (Y2H) [PMID 17145710, 17353931]; RBBP4 (Y2H) [PMID 17145710, 17353931]; PSPH (Y2H) [PMID 17145710, 17353931]; CHAF1B (Y2H) [PMID 17145710, 17353931]; H2BC15 (Y2H) [PMID 17145710]; CDAN1 (Y2H) [PMID 17145710, 17353931]; C3 (Y2H) [PMID 17145710]; TONSL (Y2H) [PMID 17145710, 17353931]; CHAF1A (Y2H) [PMID 11897662, 17145710, 17353931]; TLK1 (Y2H) [PMID 17145710, 17353931]; DOK2 (Y2H) [PMID 17145710, 17353931]; H3C7 (IP) [PMID 17353931]; CDIN1 (Y2H) [PMID 17145710, 17353931]; DYNLL1 (Y2H) [PMID 17145710, 17353931]; TAF1 (IP) [PMID 16713569]; TBP (IP) [PMID 16713569]; IPO4 (Y2H) [PMID 17145710, 17353931]; TTN (IP) [PMID 17353931]